Organism: Homo sapiens

Regulation collected from pathway and interaction resources:
- ATM (Serine-protein kinase ATM) acts on [this gene product] [SPIKE; PMID 17525332]
- CSNK2A1 (Casein kinase II subunit alpha) acts on [this gene product] [PhosphoSite; PMID 30699359]
- Signalling regulators without a cited paper, each activates [this gene product]: PRKAB1 [Wang]
- FOXP3 (Forkhead box protein P3) regulates transcription of [this gene product] [HTRIdb; PMID 20554955]
- Phosphorylation at Ser938 by CSNK2A1 [PhosphoSite]
- Phosphorylation at Ser939 by CSNK2A1 [PhosphoSite]
- Phosphorylation at Ser941 by CSNK2A1 [PhosphoSite]
- Phosphorylation at Ser946 by CSNK2A1 [PhosphoSite]
- Phosphorylation at Ser948 by CSNK2A1 [PhosphoSite]
- Binding partners, no direction known: FLCN [DIP, HINT; PMID 17028174, 18403135, 27353360]

Intercellular roles and location: intracellular

Target: FNIP1
Identifier: Q8TF40
Protein name: Folliculin-interacting protein 1